MNXR122527: unspecific monooxygenase

Reaction: 3,4-dihydroxybenzaldehyde + an oxidized flavin + H2O = 4-hydroxybenzaldehyde + a reduced flavin + O2
Not balanced or not checked.
Compounds:
- 3,4-dihydroxybenzaldehyde (MNXM2779; chebi:50205), C7H6O3, charge 0, SMILES O=CC1=CC=C(O)C(O)=C1
- an oxidized flavin (MNXM729100; chebi:60531), C12H8N4O2*, charge -1, SMILES [*]N1C2=CC(C)=C(C)C=C2N=C2C(=O)[N-]C(=O)N=C21
- H2O (WATER; mnx:WATER), H2O, charge 0, SMILES [H]O[H]
- 4-hydroxybenzaldehyde (MNXM577; chebi:17597), C7H6O2, charge 0, SMILES O=CC1=CC=C(O)C=C1
- a reduced flavin (MNXM728238; chebi:62787), C12H11N4O2*, charge 0, SMILES [*]N1C2=CC(C)=C(C)C=C2NC2=C1NC(=O)NC2=O
- O2 (MNXM735438; chebi:15379), O2, charge 0, SMILES O=O
EC numbers: 1.14.14.1 (unspecific monooxygenase)

The same reaction in each source database:
- MetaCyc RXN-8872: 4-hydroxybenzaldehyde + a reduced [NADPH-hemoprotein reductase] + dioxygen => 3,4-dihydroxybenzaldehyde + an oxidized [NADPH-hemoprotein reductase] + H2O
